Reversible shifting of hepatocytic Smad3-dependent signaling between tumor-suppression and carcinogenesis
Smad phosphoisoform signals in acute and chronic liver injury: similarities and differences between epithelial and mesenchymal cells. Koichi Matsuzaki. Cell Tissue Res. 2012 Jan;347(1):225-243. PMC3250618, F6

Reversible shifting of hepatocytic Smad3-dependent signaling between tumor-suppression and carcinogenesis. During the carcinogenic process in human chronic liver diseases, chronic inflammation drives carcinogenesis via a shift from the pSmad3C to the pSmad3L pathway. Linker phosphorylation of Smad3 indirectly prevents Smad3C phosphorylation, pSmad3C-mediated transcription, and the cytostatic effect of TGF-β/activin upon hepatocytes. Inhibition of JNK activity abolishes pSmad3L-mediated oncogenic signaling, while restoring the lost tumor-suppressive pSmad3C signaling observed in normal hepatocytes

Automatic matches of the figure's words to Homo sapiens gene names (unchecked): MAPK10, TNF, MAPK8, MAPK9
